A drug

## Properties
Formula: C20H20N4O3. C4H4O4
Exact mass: 480.1645
Mol weight: 480.47

## Efficacy
Antimalarial, Antiprotozoal

The drug described above: Pafuramidine maleate (USAN)
KEGG drug D06629
Also called: DB289

## Comment
Treatment of malaria, African sleeping sickness, and pneumocystis pneumonia

## Cross-references
CAS: 837369-26-3
PubChem: 47208280
LigandBox: D06629
